Signaling events mediated by focal adhesion kinase
Signed pathway graph from NCI-PID. Organism: Homo sapiens.
Genes (41): ACTA1, ACTN1, ARHGAP26, ARHGAP35, ARHGEF11, ARHGEF28, ARHGEF7, ASAP1, BMX, BRAF, CAPN2, CCND1, CRK, DOCK1, ELMO1, ETS1, GRB2, GRB7, JUN, KLF8, MAP2K1, MAP2K4, MAPK1, MAPK8IP3, MMP14, NCK1, PAK1, PLCG1, PTK2, PXN, RAC1, RAF1, RAPGEF1, RASA1, ROCK2, RRAS, SH3GL1, SOS1, TLN1, VCL, WASL

- FAK activates or gives rise to (+) RhoA/GTP; PI3K; WASL; alpha5/beta1 Integrin; p190RHOGEF
- p190RHOGEF activates or gives rise to (+) RhoA/GTP
- WASL promotes (+) cell migration (process)
- GTP activates or gives rise to (+) Rap1/GTP; PAK1; RRAS/GTP; GDP; RhoA/GTP
- RAC1/GDP activates or gives rise to (+) GDP; PAK1
- RAP1/GDP activates or gives rise to (+) GDP; Rap1/GTP
- RRAS/GDP activates or gives rise to (+) GDP; RRAS/GTP
- FAK/GRAF is a complex of ARHGAP26, FAK
- FAK/GRAF activates or gives rise to (+) RhoA/GDP
- ARHGEF11 activates or gives rise to (+) RhoA/GTP
- FAK/ASAP1 is a complex of ASAP1, FAK
- JNK1-2 activates or gives rise to (+) JNK1-2-active
- KLF8 activates transcription of (+) CCND1
- MEK1 activates or gives rise to (+) MAP2K1
- MT1-MMP promotes (+) endocytosis (process)
- FAK/Src-Yes-Fyn is a complex of Src-Yes-Fyn, FAK
- FAK/Src-Yes-Fyn activates or gives rise to (+) PAK1/betaPIX/PKL/NCK1-2; PLCG1; FAK/Src-Yes-Fyn; ACTN1; BMX; ARHGEF7
- FAK/Src-Yes-Fyn/RasGAP is a complex of RASA1, FAK/Src-Yes-Fyn
- FAK/Src-Yes-Fyn/GRB2/SOS1 is a complex of GRB2/SOS1, FAK/Src-Yes-Fyn
- FAK/Src-Yes-Fyn/GRB2/SOS1 activates or gives rise to (+) RRAS/GTP
- RRAS/GTP activates or gives rise to (+) RAF1
- RAF1 activates or gives rise to (+) MAP2K1
- BMX promotes (+) cell migration (process)
- FAK/Src-Yes-Fyn/Paxillin is a complex of PXN, FAK/Src-Yes-Fyn
- FAK/Src-Yes-Fyn/JIP3 is a complex of MAPK8IP3, FAK/Src-Yes-Fyn
- FAK/Src-Yes-Fyn/JIP3 promotes (+) substrate adhesion-dependent cell spreading (process)
- ACTN1 is released or formed from ACTA1, ACTN1
- alpha-Actinin/Actin is a complex of ACTA1, ACTN1
- FAK/Src-Yes-Fyn/GRB7 is a complex of GRB7, FAK/Src-Yes-Fyn
- FAK/Src-Yes-Fyn/GRB7 promotes (+) cell migration (process)
- FAK/Src-Yes-Fyn/Endophilin-A2 is a complex of SH3GL1, FAK/Src-Yes-Fyn
- FAK/Src-Yes-Fyn/Endophilin-A2 suppresses (-) endocytosis (process)
- FAK/Src-Yes-Fyn/Src/PTPD1 is a complex of Src/PTPD1, FAK/Src-Yes-Fyn
- TLN1 activates or gives rise to (+) alpha5/beta1 Integrin
- alpha5/beta1 Integrin promotes (+) positive regulation of cell adhesion (process)
- FAK/Src-Yes-Fyn/Vinculin is a complex of VCL, FAK/Src-Yes-Fyn
- FAK/Src-Yes-Fyn/alphav/beta5 Integrin is a complex of alphav/beta5 Integrin, FAK/Src-Yes-Fyn
- FAK/Src-Yes-Fyn/p130 CAS is a complex of p130 Cas, FAK/Src-Yes-Fyn
- FAK/Src-Yes-Fyn/p130 CAS/NCK is a complex of NCK, FAK/Src-Yes-Fyn/p130 CAS
- FAK/Src-Yes-Fyn/p130 CAS/CRK is a complex of CRK, FAK/Src-Yes-Fyn/p130 CAS
- FAK/Src-Yes-Fyn/p130 CAS/CRK activates or gives rise to (+) RAPGEF1
- FAK/Src-Yes-Fyn/p130 CAS/CRK/DOCK1/ELMO is a complex of DOCK1/ELMO1, FAK/Src-Yes-Fyn/p130 CAS/CRK
- FAK/Src-Yes-Fyn/p130 CAS/CRK/DOCK1/ELMO activates or gives rise to (+) PAK1
- PAK1 is released or formed from PAK1, PAK1 (dimer)
- PAK1 activates or gives rise to (+) PAK1/betaPIX/PKL/NCK1-2; MAP2K4; MAP2K1
- PAK1 promotes (+) cell migration (process)
- RAC1/GTP/betaPIX is a complex of PAK1, ARHGEF7
- RAC1/GTP/betaPIX promotes (+) substrate adhesion-dependent cell spreading (process)
- MAP2K4 activates or gives rise to (+) JNK1-2-active
- JNK1-2-active activates or gives rise to (+) JUN
- JNK1-2-active suppresses (-) apoptosis (process)
- JUN promotes (+) regulation of cell cycle (process)
- PAK1/betaPIX/PKL/NCK1-2 activates or gives rise to (+) PAK1/betaPIX/PKL/NCK1-2
- FAK/Src-Yes-Fyn/Paxillin/PAK1/betaPIX/PKL/NCK1-2 is a complex of PAK1/betaPIX/PKL/NCK1-2, FAK/Src-Yes-Fyn/Paxillin
- FAK/Src-Yes-Fyn/Paxillin/PAK1/betaPIX/PKL/NCK1-2 promotes (+) establishment of cell polarity (process)
- RAPGEF1 activates or gives rise to (+) Rap1/GTP
- Rap1/GTP activates or gives rise to (+) BRAF
- BRAF activates or gives rise to (+) MAP2K1
- MAP2K1 activates or gives rise to (+) MAPK1
- MAPK1 activates or gives rise to (+) MLCK; ETS1
- ETS1 activates transcription of (+) CCND1
- FAK/Src-Yes-Fyn/ERK2/m-calpain is a complex of CAPN2, MAPK1, FAK/Src-Yes-Fyn
- FAK/Src-Yes-Fyn/ERK2/m-calpain promotes (+) negative regulation of cell adhesion involved in substrate-bound cell migration (process)
- MLCK promotes (+) negative regulation of cell adhesion involved in substrate-bound cell migration (process)
- FAK/Src-Yes-Fyn/RasGAP/p190RhoGAP is a complex of p190RhoGAP, FAK/Src-Yes-Fyn/RasGAP
- FAK/Src-Yes-Fyn/RasGAP/p190RhoGAP activates or gives rise to (+) RhoA/GDP
- RhoA/GTP activates or gives rise to (+) ROCK2; phosphate; RhoA/GDP
- RhoA/GTP promotes (+) cell migration (process)
- RhoA/GDP activates or gives rise to (+) GDP; RhoA/GTP
- RhoA/GDP promotes (+) establishment of cell polarity (process)
- ROCK2 promotes (+) cell migration (process)